Candidate Mus musculus genes, from OCR of the figure and alias matching: Gnrhr, Src, ras

Caption: Schematic representation of GnRH signaling towards the MAPK cascades in transfected COS7 cells. Broken lines indicate indirect or weak activation and a solid lines indicate direct activation. Arr—β-arrestin.
Paper: C-Src Is Activated by the EGF Receptor in a Pathway that Mediates JNK and ERK Activation by Gonadotropin-Releasing Hormone in COS7 Cells. Sarah Kraus, et al. Int J Mol Sci. 2020 Nov;21(22):8575. PMC7697137, F10
Pathway figure: GnRH signaling towards the MAPK cascades in transfected COS7 cells
